Commensal Bacteria and Epithelial Cross Talk in the Developing Intestine
Commensal Bacteria and Epithelial Cross Talk in the Developing Intestine. Samuli Rautava, et al. Curr Gastroenterol Rep. ;9(5):385-392. PMC3208513, F1

Recognition of microbes in the intestinal mucosa. When the intestinal mucosal barrier is intact (A), bacteria come into contact with the epithelial cell solely on the apical membrane. The expression of Toll-like receptors (TLRs) on the apical surface is sparse, and TLR ligation results in inhibition of the proinflammatory nuclear factor kappa B (NF-κB) pathway. Dendritic cells sample intestinal contents by opening tight junctions and extending dendrites expressing TLRs to the gut lumen. When the integrity of the epithelium is compromised by immaturity or inflammation (B), bacteria translocate within and between enterocytes and bind to TLRs on the basolateral surface of the epithelial cells. An inflammatory immune response is launched via the NF-κB pathway. IL—interleukin.

Possible Homo sapiens genes, matched automatically to the figure's text: TLR2, IKBKE, IKBKB, TLR10, TLR3, MYD88, TLR5, TLR6, TLR7, TLR4, TLR1, TLR9, TLR8
